Drug: Freeze-dried mamushi antivenom, equine (JP18)
KEGG drug D05372

[Efficacy]
- Antitoxin

[Classification]
- Therapeutic category of drugs in Japan > 6  Agents against pathologic organisms and parasites > 63  Biological preparations > 633  Antitoxins, anti-leptospiral sera > 6331  Antitoxins
- Drugs listed in the Japanese Pharmacopoeia > Chemicals

[Comment]
- Therapeutic category: 6331
- Product: D05372<JP>

[Cross-references]
- PubChem: 17398294
